One subsystem of iML1515, a genome-scale metabolic model of Escherichia coli str. K-12 substr. MG1655: 6 reactions.

Boundary reactions, cytosol, leaves the system: S-Adenosyl-4-methylthio-2-oxobutanoate; 5'-deoxyribose; Oxamate; Aminoacetaldehyde; P-Cresol; (2R,4S)-2-methyl-2,3,3,4-tetrahydroxytetrahydrofuran.

Subsystem: Intracellular demand